Rab18 (MGI:MGI:102790)
GO-CAM causal activity model. Organism: Mus musculus.

Annotated activities:
- Rab18 acts causally upstream of or within lipid droplet organization [PMID 24239381]